MetaCyc pathway: roseoflavin biosynthesis

7 reactions in ModelSEED biochemistry, ordered through shared intermediates.

1. rxn00392 | ATP:riboflavin 5'-phosphotransferase | ATP + Riboflavin <=> ADP + FMN + H+ | EC 2.7.1.26; dG'0 4.9 +/- 0.8 kcal/mol (eQuilibrator)
2. rxn42408 | unnamed reaction | O2 + FMN => H2O + 8-demethyl-8-formylriboflavin 5'-phosphate
3. rxn48312 | unnamed reaction | H2O + Acceptor + 8-demethyl-8-formylriboflavin 5'-phosphate <=> H+ + Donor-H2 + 8-carboxy-8-demethylriboflavin 5'-phosphate
4. rxn46093 | unnamed reaction | H2O + L-Glutamate + 2 Acceptor + 8-carboxy-8-demethylriboflavin 5'-phosphate <=> CO2 + 2-Oxoglutarate + 2 Donor-H2 + 8-amino-8-demethylriboflavin 5'-phosphate
5. rxn44399 | unnamed reaction | H2O + 8-amino-8-demethylriboflavin 5'-phosphate => Phosphate + 8-amino-8-demethylriboflavin | dG'0 -4.5 +/- 0.4 kcal/mol (eQuilibrator)
6. rxn41301 | unnamed reaction | S-Adenosyl-L-methionine + 8-amino-8-demethylriboflavin <=> S-Adenosyl-homocysteine + H+ + 8-demethyl-8-(methylamino)riboflavin
7. rxn47131 | unnamed reaction | S-Adenosyl-L-methionine + 8-demethyl-8-(methylamino)riboflavin <=> S-Adenosyl-homocysteine + H+ + 8-demethyl-8-(dimethylamino)riboflavin

Classes: Antibiotic Biosynthesis; Secondary Metabolite Biosynthesis